RNF182
Organism: Homo sapiens
Identifier: Q8N6D2
Protein name: E3 ubiquitin-protein ligase RNF182

Regulation collected from pathway and interaction resources:
BIRC6+RPS27A complex activates RNF182 [SIGNOR; PMID 34199813]
BIRC6+UBA52 complex activates RNF182 [SIGNOR; PMID 34199813]
BIRC6+UBB complex activates RNF182 [SIGNOR; PMID 34199813]
BIRC6+UBC complex activates RNF182 [SIGNOR; PMID 34199813]
RPS27A+UBE2A complex activates RNF182 [SIGNOR; PMID 34199813]
RPS27A+UBE2B complex activates RNF182 [SIGNOR; PMID 34199813]
RPS27A+UBE2C complex activates RNF182 [SIGNOR; PMID 34199813]
RPS27A+UBE2D1 complex activates RNF182 [SIGNOR; PMID 34199813]
RPS27A+UBE2D2 complex activates RNF182 [SIGNOR; PMID 34199813]
RPS27A+UBE2D3 complex activates RNF182 [SIGNOR; PMID 34199813]
RPS27A+UBE2D4 complex activates RNF182 [SIGNOR; PMID 34199813]
RPS27A+UBE2E1 complex activates RNF182 [SIGNOR; PMID 34199813]
RPS27A+UBE2E2 complex activates RNF182 [SIGNOR; PMID 34199813]
RPS27A+UBE2E3 complex activates RNF182 [SIGNOR; PMID 34199813]
RPS27A+UBE2G1 complex activates RNF182 [SIGNOR; PMID 34199813]
RPS27A+UBE2G2 complex activates RNF182 [SIGNOR; PMID 34199813]
RPS27A+UBE2H complex activates RNF182 [SIGNOR; PMID 34199813]
RPS27A+UBE2I complex activates RNF182 [SIGNOR; PMID 34199813]
RPS27A+UBE2J1 complex activates RNF182 [SIGNOR; PMID 34199813]
RPS27A+UBE2J2 complex activates RNF182 [SIGNOR; PMID 34199813]
RPS27A+UBE2K complex activates RNF182 [SIGNOR; PMID 34199813]
RPS27A+UBE2L3 complex activates RNF182 [SIGNOR; PMID 34199813]
RPS27A+UBE2L5 complex activates RNF182 [SIGNOR; PMID 34199813]
RPS27A+UBE2L6 complex activates RNF182 [SIGNOR; PMID 34199813]
RPS27A+UBE2M complex activates RNF182 [SIGNOR; PMID 34199813]
RPS27A+UBE2N complex activates RNF182 [SIGNOR; PMID 34199813]
RPS27A+UBE2NL complex activates RNF182 [SIGNOR; PMID 34199813]
RPS27A+UBE2Q1 complex activates RNF182 [SIGNOR; PMID 34199813]
RPS27A+UBE2Q2 complex activates RNF182 [SIGNOR; PMID 34199813]
RPS27A+UBE2R2 complex activates RNF182 [SIGNOR; PMID 34199813]
RPS27A+UBE2S complex activates RNF182 [SIGNOR; PMID 34199813]
RPS27A+UBE2T complex activates RNF182 [SIGNOR; PMID 34199813]
RPS27A+UBE2U complex activates RNF182 [SIGNOR; PMID 34199813]
RPS27A+UBE2V1 complex activates RNF182 [SIGNOR; PMID 34199813]
RPS27A+UBE2V2 complex activates RNF182 [SIGNOR; PMID 34199813]
RPS27A+UBE2W complex activates RNF182 [SIGNOR; PMID 34199813]
RPS27A+UBE2Z complex activates RNF182 [SIGNOR; PMID 34199813]
UBA52+UBE2A complex activates RNF182 [SIGNOR; PMID 34199813]
UBA52+UBE2B complex activates RNF182 [SIGNOR; PMID 34199813]
UBA52+UBE2C complex activates RNF182 [SIGNOR; PMID 34199813]
UBA52+UBE2D1 complex activates RNF182 [SIGNOR; PMID 34199813]
UBA52+UBE2D2 complex activates RNF182 [SIGNOR; PMID 34199813]
UBA52+UBE2D3 complex activates RNF182 [SIGNOR; PMID 34199813]
UBA52+UBE2D4 complex activates RNF182 [SIGNOR; PMID 34199813]
UBA52+UBE2E1 complex activates RNF182 [SIGNOR; PMID 34199813]
UBA52+UBE2E2 complex activates RNF182 [SIGNOR; PMID 34199813]
UBA52+UBE2E3 complex activates RNF182 [SIGNOR; PMID 34199813]
UBA52+UBE2G1 complex activates RNF182 [SIGNOR; PMID 34199813]
UBA52+UBE2G2 complex activates RNF182 [SIGNOR; PMID 34199813]
UBA52+UBE2H complex activates RNF182 [SIGNOR; PMID 34199813]
UBA52+UBE2I complex activates RNF182 [SIGNOR; PMID 34199813]
UBA52+UBE2J1 complex activates RNF182 [SIGNOR; PMID 34199813]
UBA52+UBE2J2 complex activates RNF182 [SIGNOR; PMID 34199813]
UBA52+UBE2K complex activates RNF182 [SIGNOR; PMID 34199813]
UBA52+UBE2L3 complex activates RNF182 [SIGNOR; PMID 34199813]
UBA52+UBE2L5 complex activates RNF182 [SIGNOR; PMID 34199813]
UBA52+UBE2L6 complex activates RNF182 [SIGNOR; PMID 34199813]
UBA52+UBE2M complex activates RNF182 [SIGNOR; PMID 34199813]
UBA52+UBE2N complex activates RNF182 [SIGNOR; PMID 34199813]
UBA52+UBE2NL complex activates RNF182 [SIGNOR; PMID 34199813]
UBA52+UBE2Q1 complex activates RNF182 [SIGNOR; PMID 34199813]
UBA52+UBE2Q2 complex activates RNF182 [SIGNOR; PMID 34199813]
UBA52+UBE2R2 complex activates RNF182 [SIGNOR; PMID 34199813]
UBA52+UBE2S complex activates RNF182 [SIGNOR; PMID 34199813]
UBA52+UBE2T complex activates RNF182 [SIGNOR; PMID 34199813]
UBA52+UBE2U complex activates RNF182 [SIGNOR; PMID 34199813]
UBA52+UBE2V1 complex activates RNF182 [SIGNOR; PMID 34199813]
UBA52+UBE2V2 complex activates RNF182 [SIGNOR; PMID 34199813]
UBA52+UBE2W complex activates RNF182 [SIGNOR; PMID 34199813]
UBA52+UBE2Z complex activates RNF182 [SIGNOR; PMID 34199813]
UBB+UBE2A complex activates RNF182 [SIGNOR; PMID 34199813]
UBB+UBE2B complex activates RNF182 [SIGNOR; PMID 34199813]
UBB+UBE2C complex activates RNF182 [SIGNOR; PMID 34199813]
UBB+UBE2D1 complex activates RNF182 [SIGNOR; PMID 34199813]
UBB+UBE2D2 complex activates RNF182 [SIGNOR; PMID 34199813]
UBB+UBE2D3 complex activates RNF182 [SIGNOR; PMID 34199813]
UBB+UBE2D4 complex activates RNF182 [SIGNOR; PMID 34199813]
UBB+UBE2E1 complex activates RNF182 [SIGNOR; PMID 34199813]
UBB+UBE2E2 complex activates RNF182 [SIGNOR; PMID 34199813]
UBB+UBE2E3 complex activates RNF182 [SIGNOR; PMID 34199813]
UBB+UBE2G1 complex activates RNF182 [SIGNOR; PMID 34199813]
UBB+UBE2G2 complex activates RNF182 [SIGNOR; PMID 34199813]
UBB+UBE2H complex activates RNF182 [SIGNOR; PMID 34199813]
UBB+UBE2I complex activates RNF182 [SIGNOR; PMID 34199813]
UBB+UBE2J1 complex activates RNF182 [SIGNOR; PMID 34199813]
UBB+UBE2J2 complex activates RNF182 [SIGNOR; PMID 34199813]
UBB+UBE2K complex activates RNF182 [SIGNOR; PMID 34199813]
UBB+UBE2L3 complex activates RNF182 [SIGNOR; PMID 34199813]
UBB+UBE2L5 complex activates RNF182 [SIGNOR; PMID 34199813]
UBB+UBE2L6 complex activates RNF182 [SIGNOR; PMID 34199813]
UBB+UBE2M complex activates RNF182 [SIGNOR; PMID 34199813]
UBB+UBE2N complex activates RNF182 [SIGNOR; PMID 34199813]
UBB+UBE2NL complex activates RNF182 [SIGNOR; PMID 34199813]
UBB+UBE2Q1 complex activates RNF182 [SIGNOR; PMID 34199813]
UBB+UBE2Q2 complex activates RNF182 [SIGNOR; PMID 34199813]
UBB+UBE2R2 complex activates RNF182 [SIGNOR; PMID 34199813]
UBB+UBE2S complex activates RNF182 [SIGNOR; PMID 34199813]
UBB+UBE2T complex activates RNF182 [SIGNOR; PMID 34199813]
UBB+UBE2U complex activates RNF182 [SIGNOR; PMID 34199813]
UBB+UBE2V1 complex activates RNF182 [SIGNOR; PMID 34199813]
UBB+UBE2V2 complex activates RNF182 [SIGNOR; PMID 34199813]
UBB+UBE2W complex activates RNF182 [SIGNOR; PMID 34199813]
UBB+UBE2Z complex activates RNF182 [SIGNOR; PMID 34199813]
UBC+UBE2A complex activates RNF182 [SIGNOR; PMID 34199813]
UBC+UBE2B complex activates RNF182 [SIGNOR; PMID 34199813]
UBC+UBE2C complex activates RNF182 [SIGNOR; PMID 34199813]
UBC+UBE2D1 complex activates RNF182 [SIGNOR; PMID 34199813]
UBC+UBE2D2 complex activates RNF182 [SIGNOR; PMID 34199813]
UBC+UBE2D3 complex activates RNF182 [SIGNOR; PMID 34199813]
UBC+UBE2D4 complex activates RNF182 [SIGNOR; PMID 34199813]
UBC+UBE2E1 complex activates RNF182 [SIGNOR; PMID 34199813]
UBC+UBE2E2 complex activates RNF182 [SIGNOR; PMID 34199813]
UBC+UBE2E3 complex activates RNF182 [SIGNOR; PMID 34199813]
UBC+UBE2G1 complex activates RNF182 [SIGNOR; PMID 34199813]
UBC+UBE2G2 complex activates RNF182 [SIGNOR; PMID 34199813]
UBC+UBE2H complex activates RNF182 [SIGNOR; PMID 34199813]
UBC+UBE2I complex activates RNF182 [SIGNOR; PMID 34199813]
UBC+UBE2J1 complex activates RNF182 [SIGNOR; PMID 34199813]
UBC+UBE2J2 complex activates RNF182 [SIGNOR; PMID 34199813]
UBC+UBE2K complex activates RNF182 [SIGNOR; PMID 34199813]
UBC+UBE2L3 complex activates RNF182 [SIGNOR; PMID 34199813]
UBC+UBE2L5 complex activates RNF182 [SIGNOR; PMID 34199813]
UBC+UBE2L6 complex activates RNF182 [SIGNOR; PMID 34199813]
UBC+UBE2M complex activates RNF182 [SIGNOR; PMID 34199813]
UBC+UBE2N complex activates RNF182 [SIGNOR; PMID 34199813]
UBC+UBE2NL complex activates RNF182 [SIGNOR; PMID 34199813]
UBC+UBE2Q1 complex activates RNF182 [SIGNOR; PMID 34199813]
UBC+UBE2Q2 complex activates RNF182 [SIGNOR; PMID 34199813]
UBC+UBE2R2 complex activates RNF182 [SIGNOR; PMID 34199813]
UBC+UBE2S complex activates RNF182 [SIGNOR; PMID 34199813]
UBC+UBE2T complex activates RNF182 [SIGNOR; PMID 34199813]
UBC+UBE2U complex activates RNF182 [SIGNOR; PMID 34199813]
UBC+UBE2V1 complex activates RNF182 [SIGNOR; PMID 34199813]
UBC+UBE2V2 complex activates RNF182 [SIGNOR; PMID 34199813]
UBC+UBE2W complex activates RNF182 [SIGNOR; PMID 34199813]
UBC+UBE2Z complex activates RNF182 [SIGNOR; PMID 34199813]
AR (Androgen receptor) regulates transcription of RNF182 [HTRIdb; PMID 20610535]
Binding partners, no direction known: UBE2D1 [HINT, HuRI; PMID 18298843]; UBE2N [HINT, Lit-BM-17; PMID 25260751, 19690564]

Intercellular roles and location: intracellular, transmembrane